Ion interference induced by Ca-Mn nanoplatform enhances ferroptosis and promotes immune response for osteosarcoma treatment
PMC12958199

Automatic matches of the figure's words to Homo sapiens gene names (unchecked): TAM, LPO, GPX4
